Reaction: (9Z)-octadecenoyl-CoA (MNXM1364155) + 1-octadecanoyl-sn-glycero-3-phosphate (MNXM734212) = 1-octadecanoyl,2-(9Z)-octadecenoyl-sn-glycerol 3-phosphate (MNXM145678) + CoA (MNXM727276)
Not balanced or not checked.
Compounds:
- (9Z)-octadecenoyl-CoA (MNXM1364155; chebi:57387), C39H64N7O17P3S, charge -4, SMILES CCCCCCCC/C=C\CCCCCCCC(=O)SCCNC(=O)CCNC(=O)[C@H](O)C(C)(C)COP(=O)([O-])OP(=O)([O-])OC[C@H]1O[C@@H](N2C=NC3=C2N=CN=C3N)[C@H](O)[C@@H]1OP(=O)([O-])[O-]
- 1-octadecanoyl-sn-glycero-3-phosphate (MNXM734212; chebi:74565), C21H41O7P, charge -2, SMILES CCCCCCCCCCCCCCCCCC(=O)OC[C@@H](O)COP(=O)([O-])[O-]
- 1-octadecanoyl,2-(9Z)-octadecenoyl-sn-glycerol 3-phosphate (MNXM145678; biggM:pa1801819Z)
- CoA (MNXM727276; chebi:57287), C21H32N7O16P3S, charge -4, SMILES CC(C)(COP(=O)([O-])OP(=O)([O-])OC[C@H]1O[C@@H](N2C=NC3=C2N=CN=C3N)[C@H](O)[C@@H]1OP(=O)([O-])[O-])[C@@H](O)C(=O)NCCC(=O)NCCS

The same reaction in each source database:
- BiGG: Coenzyme A + 1-octadecanoyl,2-(9Z)-octadecenoyl-sn-glycerol 3-phosphate = 1-octadecanoyl-sn-glycerol 3-phosphate + Octadecenoyl-CoA (n-C18:1CoA)
- ModelSEED: Oleoyl-CoA + 1-octadecanoyl-sn-glycerol 3-phosphate = CoA + 1-octadecanoyl,2-(9Z)-octadecenoyl-sn-glycerol 3-phosphate

Names: 1-Octadecanoyl-sn-glycerol-3-phosphate O-acyltransferase (C18:1(9Z)) (CoA Substrate); 1-octadecanoyl-sn-glycerol 3-phosphate O-acyltransferase ((9Z)-C18:1) (CoA substrate); R_AGPATCOA1801819Z

Source identifiers: BiGG AGPATCOA_STC_OLE_c, ModelSEED rxn34858
MetaNetX MNXR190402
